RHEA:81527: a deoxyribonucleotide-2'-deoxyribose-5'-monophosphate-DNA + H2O = a 5'-end 2'-deoxyribose-5'-monophosphate-DNA + a 3'-end 2'-deoxyribonucleotide-DNA + H(+)

Left side:
- a deoxyribonucleotide-2'-deoxyribose-5'-monophosphate-DNA: GENERIC:19699; reactive part a deoxyribonucleotide-2'-deoxyribose-5'-monophosphate residue (CHEBI:231912)
- H2O [water]: CHEBI:15377; formula H2O, charge 0; SMILES O
Right side:
- a 5'-end 2'-deoxyribose-5'-monophosphate-DNA: GENERIC:19703; reactive part a 5'-end 2'-deoxyribose-5'-monophosphate residue (CHEBI:231913)
- a 3'-end 2'-deoxyribonucleotide-DNA: GENERIC:13863; reactive part 3'-end deoxyribonucleotide residue (CHEBI:138148)
- H(+) [hydron]: CHEBI:15378; formula H, charge 1; SMILES [H+]
Reaction SMILES (left to right): *O[C@H]1C[C@H](O)O[C@@H]1COP(=O)([O-])O[C@H]1C[C@H](*)O[C@@H]1COP(*)(=O)[O-].[H]O[H]>>*O[C@H]1C[C@H](O)O[C@@H]1COP(=O)([O-])[O-].*[C@H]1C[C@H](O)[C@@H](COP(*)(=O)[O-])O1.[H+]
Status: approved, chemically balanced.

Enzymes curated in Swiss-Prot (6 proteins, 6 organisms):
- Homo sapiens (Human): APEX1, DNA repair nuclease/redox regulator APEX1 (P27695; physiological direction left-to-right; experimental; PMID:15380100, PMID:24079850, PMID:8995436, PMID:19934257)
- Mus musculus (Mouse): Apex1, DNA repair nuclease/redox regulator APEX1 (P28352; physiological direction left-to-right; by similarity)
- Pan paniscus (Pygmy chimpanzee) (Bonobo): APEX1, DNA repair nuclease/redox regulator APEX1 (A1YFZ3; physiological direction left-to-right; by similarity)
- Pan troglodytes (Chimpanzee): APEX1, DNA repair nuclease/redox regulator APEX1 (A2T6Y4; physiological direction left-to-right; by similarity)
- Pongo pygmaeus (Bornean orangutan): APEX1, DNA repair nuclease/redox regulator APEX1 (A2T7I6; physiological direction left-to-right; by similarity)
- Rattus norvegicus (Rat): Apex1, DNA repair nuclease/redox regulator APEX1 (P43138; physiological direction left-to-right; by similarity)

Literature: PMID:8995436, PMID:24079850
